Relations of Homo sapiens ART5 in Comparative Toxicogenomics Database, through Pathway Commons
This database curates links between chemicals and genes. Its gene-to-gene pairs are inferred by rule, often only because both genes are linked to the same chemical, so the cited papers may not show a direct effect.

ART5 has its expression controlled by NOG [PMID 27188386].
ART5 is affected by 17beta-estradiol [PMID 23019147]; benzo[a]pyrene [PMID 27901495, 30157460]; benzo[e]pyrene [PMID 30157460]; butanal [PMID 26079696]; carbamazepine [PMID 25979313]; copper(II) sulfate [PMID 19549813]; cytarabine [PMID 21198554]; decabromodiphenyl ether [PMID 24834073]; diazinon [PMID 22964155]; dorsomorphin [PMID 27188386]; methapyrilene [PMID 30157460]; phenylmercury acetate [PMID 26272509, 27188386]; silicon dioxide [PMID 25895662]; sunitinib [PMID 31533062]; valproic acid [PMID 25979313, 29154799].